Organism: Homo sapiens

Regulation collected from pathway and interaction resources:
LATS1 (Serine/threonine-protein kinase LATS1) inhibits [this gene product] [BioGRID, HINT, IntAct, PhosphoSite, SIGNOR, iPTMnet; PMID 29787761, 20412773, 22078877, 20594350, 23026745, 24550007, 33086783, 34022224, 34859820, 21808241, 22658639]
AMOT (Angiomotin) inhibits [this gene product] [HINT, Reactome, SIGNOR; PMID 20972459, 33961781, 21205866, 23431053]
LATS2 (Serine/threonine-protein kinase LATS2) inhibits [this gene product] [ELM, PhosphoSite, SIGNOR, dbPTM, iPTMnet; PMID 18227151, 21808241, 22658639]
CDK1 (Cyclin-dependent kinase 1) inhibits [this gene product] [ELM, PhosphoSite, SIGNOR, iPTMnet; PMID 26183396, 26375055]
TJP2 (Tight junction protein 2) inhibits [this gene product] [LMPID, SIGNOR; PMID 20850437, 21808241]
ABL2 (Tyrosine-protein kinase ABL2) acts on [this gene product] [PhosphoSite; PMID 31825826]
BTRC+CUL1+SKP1 complex inhibits [this gene product] [SIGNOR; PMID 23431053]
CCNB1+CDK1 complex inhibits [this gene product] [SIGNOR; PMID 26375055]
CSNK1D (Casein kinase I isoform delta) inhibits [this gene product] [SIGNOR, iPTMnet; PMID 24715453]
CSNK1E (Casein kinase I isoform epsilon) inhibits (majority of sources) or activates [this gene product] [PhosphoNetworks, SIGNOR, Wang, iPTMnet; PMID 24715453]
GSK3B (Glycogen synthase kinase-3 beta) inhibits [this gene product] [SIGNOR; PMID 22692215]
LIN7C+PALS1+PATJ complex inhibits [this gene product] [SIGNOR; PMID 21145499]
PPP1CA (Serine/threonine-protein phosphatase PP1-alpha catalytic subunit) activates [this gene product] [SIGNOR; PMID 21189257]
YES1 (Tyrosine-protein kinase Yes) activates [this gene product] [SIGNOR; PMID 35041461]
Signalling regulators without a cited paper, each activates [this gene product]: BTK, STK3 [PhosphoNetworks, Wang]; PRKCD [Wang]
Signalling regulators without a cited paper, each inhibits [this gene product]: TNF [Wang]
AR (Androgen receptor) regulates transcription of [this gene product] [HTRIdb; PMID 20610535]
METTL3 (N(6)-adenosine-methyltransferase catalytic subunit METTL3) induces transcription of [this gene product] [SIGNOR; PMID 27117702]
STAT3 (Signal transducer and activator of transcription 3) induces transcription of [this gene product] [Pavlidis2021; PMID 23295773]
Phosphorylation at Ser58 by GSK3B [SIGNOR; PMID 22692215]
Phosphorylation at Ser62 by GSK3B [SIGNOR; PMID 22692215]
Dephosphorylation at Ser89 by PPP1CA [SIGNOR; PMID 21189257]
Phosphorylation at Ser89 by LATS2 [PhosphoSite, SIGNOR, dbPTM; PMID 21808241, 22658639, 18227151]; LATS1 [PhosphoSite, SIGNOR; PMID 21808241, 22658639]
Phosphorylation at Ser90 by CDK1 [PhosphoSite, SIGNOR; PMID 26183396, 26375055]; CCNB1 [SIGNOR; PMID 26375055]
Phosphorylation at Ser105 by CDK1 [PhosphoSite, SIGNOR; PMID 26183396, 26375055]; CCNB1 [PhosphoSite, SIGNOR; PMID 26183396, 26375055]
Phosphorylation at Thr285 by CDK1 [PhosphoSite, SIGNOR; PMID 26183396]
Phosphorylation at Tyr305 by YES1 [SIGNOR; PMID 35041461]
Dephosphorylation at Ser311 by PPP1CA [SIGNOR; PMID 21189257]
Phosphorylation at Ser311 by LATS2 [dbPTM; PMID 18227151]
Phosphorylation at Ser314 by CSNK1E [SIGNOR; PMID 24715453]; CSNK1D [SIGNOR; PMID 24715453]
Phosphorylation at Tyr321 by ABL2 [PhosphoSite]
Phosphorylation at Thr326 by CDK1 [PhosphoSite, SIGNOR; PMID 26375055]; CCNB1 [SIGNOR; PMID 26375055]
Phosphorylation at Thr346 by CDK1 [PhosphoSite, SIGNOR; PMID 26375055]; CCNB1 [PhosphoSite, SIGNOR; PMID 26375055]
Binding partners, no direction known: CHGB [HPRD, SPIKE; PMID 16169070]; CTNNB1 [HINT, IntAct; PMID 22234184, 23245942]; MED15 [NetPath, SPIKE; PMID 18568018]; NHERF2 [BioGRID, HINT, HPRD, IntAct; PMID 11118213, 33961781]; RUNX1 [HPRD, Lit-BM-17; PMID 11118213]; WBP2 [HINT, IntAct; PMID 20972459, 27578003]; YWHAE [BioGRID, HINT, HPRD, IntAct, Lit-BM-17, SPIKE; PMID 25961935, 16099986, 18227151, 33961781, 11118213, 20936779, 21189257, 16189514]; YWHAG [HINT, IntAct, SPIKE; PMID 33961781, 36931259, 20936779]; YWHAZ [HINT, Lit-BM-17, SPIKE; PMID 11118213, 20936779]

Intercellular roles and location: intracellular, plasma membrane, tight junction
SIGNOR pathways: Hippo Signaling; Thyroid Hormone Metabolism; YAP/TAZ regulation
NetPath pathways: Transforming growth factor beta (TGF-beta) receptor

Target: WWTR1
Identifier: Q9GZV5
Protein name: WW domain-containing transcription regulator protein 1